PANX1: pathway-derived functional interactions
Reactome functional interaction network. Organism: Homo sapiens.

PANX1 is acted on by [activation] P2RY2.
PANX1 is acted on by [expression control] STAT3.
PANX1 is functionally linked, without direction, to [same complex, shared input] P2RX7.
PANX1 is functionally linked, without direction, to [same complex] PANX2.